Organism: Bacillales
Source: RegPrecise 3
Regulator type: Transcription factor
Regulation mode: repressor
Genomes: Bacillus clausii KSM-K16 (3 genes); Oceanobacillus iheyensis HTE831 (2 genes); Bacillus subtilis subsp. subtilis str. 168 (5 genes); Bacillus halodurans C-125 (3 genes); Bacillus licheniformis DSM 13 (4 genes); Paenibacillus sp. JDR-2 (2 genes); Bacillus amyloliquefaciens FZB42 (4 genes)
Most common sites: TTTTTATTGCAAATACAATAAAAT, TTTTTGTTGCATTTACAACAAAAA, TTTTTGTTGCATTTTCAACAAAAA, TTTTTGTTGCAAATACAACATAAT, TAAATGTTGCATTTGCAACAAAAA, TTTTTGTTGTAATTGCAACAAAAA

Regulated gene orthologs, most conserved first:
- yybA (Transcriptional regulator, MarR family): 7 of 7 genomes (ABC3242, OB1246, BSU40710, BH3077, BLi00581, Pjdr2_5021, RBAM_037790)
- paiA (N1-spermidine/spermine acetyltransferase): 6 of 7 genomes (ABC3243, OB1247, BSU32150, BH3076, BLi00582, RBAM_031720)
- yyaS (Putative integral inner membrane protein): 4 of 7 genomes (BSU40730, BH3078, BLi00580, RBAM_031710)
- yyaT (Putative GCN5-related N-acetyltransferase): 3 of 7 genomes (BSU40720, Pjdr2_5022, RBAM_037800)
- paiB (Putative FMN-binding protein): 2 of 7 genomes (BSU32140, BLi00583)
- ABC0420 (Multidrug resistance protein, efflux transporter): 1 of 7 genomes (ABC0420)

Regulog: YybA - Bacillales
Biological process: Polyamine homeostasis
Regulator family: MarR
